# NR2F6 (nuclear receptor subfamily 2 group F member 6)

Organism: Homo sapiens
Source: CollecTRI
Content: signed transcription factor to target gene interactions collected from curated and text-mined resources

Activated targets (1):
- IL2 (interleukin 2): CytReg, ExTRI; PMID 18701084

Repressed targets (7):
- APOA1 (apolipoprotein A1): TFactS
- APOC2 (apolipoprotein C2): TFactS
- LHCGR (luteinizing hormone/choriogonadotropin receptor): DoRothEA-A, SIGNOR, TFactS, TRRUST; PMID 10644740, 11682620
- OXT (oxytocin/neurophysin I prepropeptide): ExTRI, GEREDB; PMID 9343308
- PER1 (period circadian regulator 1): GEREDB; PMID 15741322
- POU5F1 (POU class 5 homeobox 1): ExTRI, NTNU curated; PMID 8289793
- REN (renin): ExTRI, GEREDB, NTNU curated; PMID 12690040, 21247419, 22278040

Targets with no sign in the literature, counted as activated by default (8):
- APOA2 (apolipoprotein A2): ExTRI, TRRUST; PMID 1639815
- APOB (apolipoprotein B): ExTRI, TRRUST; PMID 1639815
- APOC3 (apolipoprotein C3): ExTRI, TRRUST; PMID 1639815
- CD44 (CD44 molecule (IN blood group)): ExTRI; PMID 10644740, 11682620
- CYP19A1 (cytochrome P450 family 19 subfamily A member 1): ExTRI, TRRUST; PMID 11850205, 11973645, 15955695
- EEF1A2 (eukaryotic translation elongation factor 1 alpha 2): ExTRI; PMID 11973645
- IL17A (interleukin 17A): CytReg, ExTRI, GEREDB; PMID 18701084, 22921335
- NPPA (natriuretic peptide A): ExTRI; PMID 11382775
